F11: innate immunity interactions
Curated in InnateDB. Organism: Homo sapiens.

- Complex of 103 interactors (physical association). anti bait coimmunoprecipitation, peripheral blood, PMID 22278372